Pathway figure: Proposed model of AdoMet effects in uL3∆HCT 116p53−/− colon cancer cells
Paper: S-Adenosyl-l-Methionine Overcomes uL3-Mediated Drug Resistance in p53 Deleted Colon Cancer Cells. Laura Mosca, et al. Int J Mol Sci. 2021 Jan;22(1):103. PMC7795960, F7
Automatic matches of the figure's words to Homo sapiens gene names (unchecked): BAD, BCL2, CASP1, CASP2, CASP8, CASP9, CASP14, CASP12, CASP3, CASP4, CASP5, CASP6, CASP7, CASP10, ATG7

Caption: Schematic representation of the proposed model of AdoMet effects in uL3∆HCT 116p53−/− colon cancer cells. AdoMet treatment affected cell proliferation causing cell cycle arrest in the S phase. The inhibition of the autophagic process and induction of ROS upon exposure to AdoMet led to activation of the caspase cascade, triggering the apoptotic pathway.
